microRNA: hsa-miR-8053
Species: Homo sapiens
Database: miRTarBase
Content: experimentally tested microRNA to target interactions; genes are those of the organism named

Weak evidence from HITS-CLIP, PMID 19536157 (1):
MYO5C

Weak evidence from HITS-CLIP, PMID 27418678 (1):
- COPS7B (COP9 signalosome subunit 7B)

Weak evidence from PAR-CLIP, PMID 20371350 (6):
ANGPTL3, CFAP418, PPIP5K2, SFT2D2, SIGLEC14, SOD2

Weak evidence from PAR-CLIP, PMID 21572407 (1):
ARF6

Weak evidence from PAR-CLIP, PMID 22012620 (1):
- DNAJC10 (DnaJ heat shock protein family (Hsp40) member C10)

Weak evidence from PAR-CLIP, PMID 23446348 (2):
NPM1, BUB1

Weak evidence from PAR-CLIP, PMID 23592263 (1):
- MUC17 (mucin 17, cell surface associated)

Weak evidence from PAR-CLIP, PMID 24398324 (1):
- PLCG2 (phospholipase C gamma 2)

Weak evidence from PAR-CLIP, PMID 27292025 (1):
LDLR
